Radical S-adenosyl methionine domain-containing protein 1, mitochondrial (gene RSAD1, UniProt A5D7B1, BMDBP01584)

Organism: Bos taurus
Type: enzyme
General function: Coenzyme transport and metabolism
Specific function: May be involved in porphyrin cofactor biosynthesis.

Associated metabolites
S-Adenosylmethionine